Possible Homo sapiens genes, matched automatically to the figure's text: IFNA4, TRA, ISG15, TANK, STAT2

Caption: The green nodes in this canonical pathway indicate the down-regulated genes in LBW newborns. The uncolored nodes represent the genes integrated by IPA from its knowledge base. The interferon stimulated genes in this pathway are marked as red diamond (♦).
Paper: Decreased Pattern Recognition Receptor Signaling, Interferon-Signature, and Bactericidal/Permeability-Increasing Protein Gene Expression in Cord Blood of Term Low Birth Weight Human Newborns. Vikas Vikram Singh, et al. PLoS One. 2013;8(4):e62845. PMC3633842, F2
Pathway figure: Decreased Pattern Recognition Receptor Signaling, Interferon-Signature, and Bactericidal/Permeability-Increasing Protein Gene Expression in Cord Blood of Term Low Birth Weight Human Newborns
